MNXR196872: cyanidin 3-O-glucoside-7-O-(6-O-(4-O-(glucosyl)-oxybenzoyl)-glucoside) acyltransferase

Reaction: D-glucose (MNXM1364061) + cyanidin 3-O-glucoside-7-O-(6-O-(4-O-(6-O-(p-hydroxybenzoyl)-glucosyl)-oxybenzoyl)-glucoside) (MNXM1368271) = cyanidin 3-O-glucoside-7-O-(6-O-(4-O-(glucosyl)-oxybenzoyl)-glucoside) (MNXM1368229) + 1-O-(4-hydroxybenzoyl)-beta-D-glucose (MNXM146047)
Mass and charge balanced.
Compounds:
- D-glucose (MNXM1364061; chebi:4167), C6H12O6, charge 0, SMILES OC[C@H]1OC(O)[C@H](O)[C@@H](O)[C@@H]1O
- cyanidin 3-O-glucoside-7-O-(6-O-(4-O-(6-O-(p-hydroxybenzoyl)-glucosyl)-oxybenzoyl)-glucoside) (MNXM1368271; seedM:cpd35824), C47H48O25, charge 0, SMILES O=C1C=C(O[C@@H]2O[C@H](COC(=O)C3=CC=C(O[C@@H]4O[C@H](COC(=O)C5=CC=C(O)C=C5)[C@@H](O)[C@H](O)[C@H]4O)C=C3)[C@@H](O)[C@H](O)[C@H]2O)C=C2OC(C3=CC=C(O)C(O)=C3)=C(O[C@@H]3O[C@H](CO)[C@@H](O)[C@H](O)[C@H]3O)C=C12
- cyanidin 3-O-glucoside-7-O-(6-O-(4-O-(glucosyl)-oxybenzoyl)-glucoside) (MNXM1368229; seedM:cpd32691), C40H44O23, charge 0, SMILES O=C1C=C(O[C@@H]2O[C@H](COC(=O)C3=CC=C(O[C@@H]4O[C@H](CO)[C@@H](O)[C@H](O)[C@H]4O)C=C3)[C@@H](O)[C@H](O)[C@H]2O)C=C2OC(C3=CC=C(O)C(O)=C3)=C(O[C@@H]3O[C@H](CO)[C@@H](O)[C@H](O)[C@H]3O)C=C12
- 1-O-(4-hydroxybenzoyl)-beta-D-glucose (MNXM146047; chebi:145301), C13H16O8, charge 0, SMILES O=C(O[C@@H]1O[C@H](CO)[C@@H](O)[C@H](O)[C@H]1O)C1=CC=C(O)C=C1

The same reaction in each source database:
- ModelSEED rxn40596 (cyanidin 3-O-glucoside-7-O-(6-O-(4-O-(glucosyl)-oxybenzoyl)-glucoside) acyltransferase): cyanidin 3-O-glucoside-7-O-(6-O-(4-O-(glucosyl)-oxybenzoyl)-glucoside) + 1-O-4-hydroxybenzoyl-beta-D-glucose = D-Glucose + cyanidin 3-O-glucoside-7-O-(6-O-(4-O-(6-O-(p-hydroxybenzoyl)-glucosyl)-oxybenzoyl)-glucoside)
